# POC5
Organism: Homo sapiens
Identifier: Q8NA72
Protein name: Centrosomal protein POC5

Regulation collected from pathway and interaction resources:
- AR (Androgen receptor) regulates transcription of POC5 [HTRIdb; PMID 20610535]
- FOXP3 (Forkhead box protein P3) regulates transcription of POC5 [HTRIdb; PMID 20554955]
- Binding partners, no direction known: CALM3 [HINT, HuRI; PMID 35709258]; CETN1 [HINT, HuRI, IntAct; PMID 33961781, 25416956, 29892012, 31515488, 32296183]; CETN2 [HINT, HuRI, IntAct; PMID 33961781, 35271311, 35709258, 25416956, 29892012, 31515488, 32296183]; CETN3 [HINT, HuRI, IntAct; PMID 33961781, 35271311, 35709258, 25416956, 27107012, 29892012, 31515488, 32296183]; FAM161A [HuRI, IntAct; PMID 25416956, 29892012, 31515488]

Intercellular roles and location: intracellular